Complex: L-lactate dehydrogenase complex, A1B3 variant
Organism: Homo sapiens
Complex Portal accession: CPX-6598
Also called: LHD-A1B3 complex; LHD-M1H3 complex; LHD-2 complex
Assembly: Heterotetramer

Catalyzes the NAD(H)-dependent interconversion of lactate and pyruvate. Mainly expressed in reticular endothelial system.

Gene Ontology: L-lactate dehydrogenase activity (GO:0004459); lactate metabolic process (GO:0006089); oxidoreductase complex (GO:1990204)

Components:
- LDHA (L-lactate dehydrogenase A chain, UniProt P00338), 1 copy
- LDHB (L-lactate dehydrogenase B chain, UniProt P07195), 3 copies

Disease: Glycogen storage disease due to lactate dehydrogenase deficiency [MONDO:0016527]: an inherited metabolic disorder characterized either by defects in glycogen synthesis or defects in the breaking down of glycogen. It results either in the creation of abnormal forms of glycogen or accumulation of glycogen in the tissues.
EC: 1.1.1.27
Rhea reactions: RHEA:23444
Reactome: R-HSA-70506
Evidence: biological system reconstruction evidence based on paralogy evidence used in manual assertion (ECO:0005546)
References: PMID 24816116, PMID 15117937, PMID 33505966, PMID 31146503